Complex: Sulfite reductase [NADPH] complex
Organism: Escherichia coli K-12
Complex Portal accession: CPX-5629
Also called: NADPH-sulfite reductase complex
Assembly: Heterododecamer

Catalyzes the 6-electron reduction of sulfite to sulfide, a key step in the biosynthesis of cysteine.

Properties: Molecular weight = approximately 800 kDA. Active cysJ molecules appear to be highly dynamic, held in contact with the other cysJs through their N-terminal octomerization domains but free to associate/disassocaite with cysI as NADPH/NAD+ cycle on and off the protein, passing electrons two at a time to the FAD and FMN cofactors

Gene Ontology: sulfite reductase (NADPH) activity (GO:0004783); sulfite reductase complex (NADPH) (GO:0009337); cysteine biosynthetic process (GO:0019344); sulfate assimilation (GO:0000103)

Components:
tetra-mu3-sulfido-tetrairon (CHEBI:49883), 4 copies
FAD(3-) (CHEBI:57692), 8 copies
FMN(3-) (CHEBI:58210), 8 copies
siroheme(8-) (CHEBI:60052), 4 copies
cysI (Sulfite reductase [NADPH] hemoprotein beta-component, UniProt P17846), 4 copies
cysJ (Sulfite reductase [NADPH] flavoprotein alpha-component, UniProt P38038), 8 copies

EC: 1.8.1.2
Rhea reactions: RHEA:13801
Evidence: physical interaction evidence used in manual assertion (ECO:0000353); intact:EBI-15773858
References: PMID 26088143